Redox-sensitive transcriptional activator SoxR (soxR, UniProt P0ACS2)

Organism: Escherichia coli K-12

Function:
Activates the transcription of the soxS gene which itself controls the superoxide response regulon. SoxR contains a 2Fe-2S iron-sulfur cluster that may act as a redox sensor system that recognizes superoxide. The variable redox state of the Fe-S cluster is employed in vivo to modulate the transcriptional activity of SoxR in response to specific types of oxidative stress. Upon reduction of 2Fe-2S cluster, SoxR reversibly loses its transcriptional activity, but retains its DNA binding affinity.

Regulation:
Redox-sensitive transcriptional activator SoxR activates (+) Promoter